Smox (MGI:MGI:2445356)
Organism: Mus musculus
Type: Gene Ontology causal activity model

Annotated activities:
- Smox acts causally upstream of or within spermine catabolic process [PMID 12141946]
- Smox has polyamine oxidase activity [PMID 14764092]